Regulon: Patl_0292 regulon
Species: Pseudoalteromonas atlantica T6c
Database: RegPrecise 3
Regulator family: LacI
Regulator locus tag: Patl_0292
Regulog: Patl_0292 - Alteromonadales
Regulator type: Transcription factor
Regulation mode: repressor
Size: 5 genes in 2 operons
Method: comparative genomics reconstruction; positions are relative to the first gene's start codon

Regulated operons:
Operon Patl_0291-Patl_0290-Patl_0289-Patl_0288
  Site: CAACTAAACCGGTTTAGTAG at -78 (score 7.4)
  Patl_0291: Putative racemase
  Patl_0290: Putative oxidoreductase
  Patl_0289: sodium-solute symporter, putative
  Patl_0288: Hypothetical protein
Operon Patl_0292
  Site: CTACTAAACCGGTTTAGTTG at -87 (score 7.4)
  Patl_0292: Predicted transcriptional regulator, LacI family
